MNXR172338: meprin A

Reaction: Ile-His-Pro-Phe-His + Arg-Val-Tyr + L-leucine = (des Asp)Angiotensin I + H2O
Not balanced or not checked.
Compounds:
- Ile-His-Pro-Phe-His (MNXM1099794; sabiorkM:30301)
- Arg-Val-Tyr (MNXM1099796; sabiorkM:30303)
- L-leucine (MNXM1106761; chebi:57427), C6H13NO2, charge 0, SMILES CC(C)C[C@H]([NH3+])C(=O)[O-]
- (des Asp)Angiotensin I (MNXM1099797; sabiorkM:30304)
- H2O (WATER; mnx:WATER), H2O, charge 0, SMILES [H]O[H]
EC numbers: 3.4.24.18 (meprin A)

The same reaction in each source database:
- SABIO-RK 14479: H2O + (des Asp)Angiotensin I = L-Leucine + Ile-His-Pro-Phe-His + Arg-Val-Tyr
